Compound: Phenindamine
KEGG compound C07790

Properties:
  Formula: C19H19N
  Exact mass: 261.1518
  Mol weight: 261.36

Comment:
  Same as: D08353

Cross-references:
  CAS: 82-88-2
  PubChem: 9992
  NIKKAJI: J4.619A
